Organism: Homo sapiens
Type: enzyme
EC: 2.7.7.19
Location: Nucleus; Cytoplasm
General function: Involved in nucleotidyltransferase activity
Specific function: Polymerase that creates the 3'-poly(A) tail of mRNA's. Also required for the endoribonucleolytic cleavage reaction at some polyadenylation sites. May acquire specificity through interaction with a cleavage and polyadenylation specificity factor (CPSF) at its C-terminus.
Domains: NTP_transf_2 (PF01909), PAP_central; (PF04928), PAP_RNA-bind (PF04926)

Pathways
mRNA surveillance pathway (map03015)

Associated metabolites
Pyrophosphate; Adenosine triphosphate; Phosphate

Gene Ontology
Biological process: mRNA splicing, via spliceosome; mRNA polyadenylation; termination of RNA polymerase II transcription
Cellular component: cytoplasm; nucleoplasm
Component: organelle; membrane-bounded organelle; intracellular membrane-bounded organelle; nucleus
Function: binding; catalytic activity; transferase activity; transferase activity, transferring phosphorus-containing groups; nucleic acid binding; rna binding; nucleotidyltransferase activity; adenylyltransferase activity; polynucleotide adenylyltransferase activity
Molecular function: magnesium ion binding; ATP binding; RNA binding; manganese ion binding; polynucleotide adenylyltransferase activity
Process: metabolic process; biosynthetic process; macromolecule metabolic process; cellular macromolecule metabolic process; rna metabolic process; macromolecule biosynthetic process; cellular macromolecule biosynthetic process; rna processing; transcription; rna polyadenylation; rna 3'-end processing

References
PMID 15489334, PMID 18669648, PMID 19690332, PMID 15302935, PMID 17924679, PMID 19413330, PMID 8302877, PMID 15169763, PMID 14749727

Protein: Poly(A) polymerase alpha (gene PAPOLA, UniProt P51003, HMDBP01078, locus 14q32.31); also called PAP-alpha, Polynucleotide adenylyltransferase alpha